BetT3 (betT3, PA3933); also called betT3

Organism: Pseudomonas aeruginosa PAO1
Location: Cytoplasmic Membrane
General function: transport, cellular hyperosmotic salinity response, choline catabolic process
Specific function: transporter activity, amine transmembrane transporter activity, choline binding

Reactions:
choline[periplasm] + H+[periplasm] => choline[cytosol] + H+[cytosol]

Gene Ontology:
Component: membrane; integral component of membrane
Function: transporter activity; amine transmembrane transporter activity; choline binding
Process: transport; cellular hyperosmotic salinity response; choline catabolic process